Pathway figure: Key signaling pathways in thyroid cancer
Paper: The critical role of ferroptosis in thyroid cancer development and potential therapeutic implications. Yinghao Li, et al. Front Oncol. 2026 Feb 25;16(NA). PMC12975480, F1
Automatic matches of the figure's words to Homo sapiens gene names (unchecked): FOXO3, GSK3B, CTNNB1, PTEN, MTOR

Caption: Key signaling pathways in thyroid cancer. This schematic illustrates three core pathways in thyroid tumorigenesis. The central MAPK pathway, initiated by mitogenic stimuli via receptor tyrosine kinase (RTK)/RAS, is hyperactivated by the BRAF-V600E oncoprotein, leading to ERK phosphorylation and nuclear translocation to modulate gene expression. BRAF-V600E independently activates the nuclear factor-kB (NF-κB) pathway (left) by promoting IκB phosphorylation and degradation, enabling NF-κB to transcribe pro-tumor genes. Simultaneously, BRAF-V600E suppresses the pro-apoptotic RASSF1A-mammalianSTE20-like protein kinase 1 (MST1)- forkhead box 03 (F0X03) pathway by inhibiting MST1, thereby blocking FOXO3-mediated apoptosis. On the right, PI3K-AKT signaling, activated by RTK/RAS, promotes tumorigenesis through multiple mechanisms: phospho-AKT activates mTOR, inhibits GSK3β to stabilize β-catenin, and directly phosphorylates nuclear FOXO3, leading to its cytoplasmic sequestration and inactivation. The pathway is negatively regulated by PTEN, and an inset highlights a self-enhancing loop whereby pathway activation promotes PTEN silencing via methylation, sustaining constitutive signaling. DAPK1, death-associated protein kinase 1; HF1A, hypoxia-inducible factor 1a; MMP, matrix metalloproteinase, NIS, sodium-iodide symporter, TGFB1, transforming growth factor B1; TIMP3, tissue inhibitor of metalloproteinases 3; TPO, thyroid peroxidase; TSHR, thyroid-stimulating
